Bpnt1, bisphosphate 3'-nucleotidase 1 (Mus musculus)

Lipid-related gene in the LIPID MAPS Proteome Database (LMP000142). Gene ID 23827. UniProt Q9Z0S1.

Synonyms: BPntase
Alternate names: 3'(2'),5'-bisphosphate nucleotidase 1;,PIP; PAP-inositol 1,4-phosphatase; PAP-inositol-1,4-phosphatase
Map Location: 1 1 H4
EC Number: 3.1.3.7
Catalytic Activity: Adenosine 3',5'-bisphosphate + H(2)O = adenosine 5'-phosphate + phosphate.
Cofactor: Name=Mg(2+); Xref=ChEBI:CHEBI:18420;
Enzyme Regulation: Uncompetitive inhibition by micromolar concentrations of lithium. Competitive inhibition by inositol 1,4- bisphosphate.
Function: Converts adenosine 3'-phosphate 5'-phosphosulfate (PAPS) to adenosine 5'-phosphosulfate (APS) and 3'(2')-phosphoadenosine 5'- phosphate (PAP) to AMP. Has 1000-fold lower activity towards inositol 1,4-bisphosphate (Ins(1,4)P2) and inositol 1,3,4- trisphosphate (Ins(1,3,4)P3), but does not hydrolyze Ins(1)P, Ins(3,4)P2, Ins(1,3,4,5)P4 or InsP6.
Similarity: Belongs to the inositol monophosphatase family. {ECO:0000305}.
KEGG pathways: Metabolic pathways; Sulfur metabolism
Reactome pathways: Cytosolic sulfonation of small molecules
GO function: 3'(2'),5'-bisphosphate nucleotidase activity (IDA); inositol-1,4-bisphosphate 1-phosphatase activity (IEA); magnesium ion binding (IEA)
GO process: dephosphorylation (IDA); phosphatidylinositol phosphorylation (IEA)
GO component: extracellular vesicular exosome (IEA)
Domains: Inositol monophosphatase, conserved site; Inositol monophosphatase, metal-binding site; Inositol_monophosphatase